Glycine and Serine Metabolism in Escherichia coli BL21(DE3)
Subsystem of iEC1356_Bl21DE3, a genome-scale metabolic model of Escherichia coli BL21(DE3). It holds 14 reactions and 15 genes.
The model file names no subsystems; reactions are grouped by the subsystem or pathway that their identifiers have in BiGG, VMH, KEGG or MetaCyc, so a group may be only a fragment of its pathway.

1. D-serine dehydrogenase
   NADP+ + D-Serine ⇌ 2-Aminomalonate semialdehyde + H+ + NADPH  (cytosol)
   Genes: ECD_RS07960

2. L-serine dehydrogenase, EC 1.1.1.276
   NADP+ + L-Serine ⇌ 2-Aminomalonate semialdehyde + H+ + NADPH  (cytosol)
   Genes: ECD_RS07960

3. Glycerate kinase, EC 2.7.1.31, 2.7.1.165
   ATP + (R)-Glycerate → D-Glycerate 2-phosphate + ADP + H+  (cytosol)
   Genes: ECD_RS15565

4. N-methyltryptophan oxidase, EC 1.5.3.2
   N-Methyltryptophan + H2O + O2 → Formaldehyde + Hydrogen peroxide + L-Tryptophan  (cytosol)
   Genes: ECD_RS05635

5. Phosphoglycerate dehydrogenase, EC 1.1.1.95
   3-Phospho-D-glycerate + NAD+ → 3-Phosphohydroxypyruvate + H+ + NADH  (cytosol)
   Genes: ECD_RS14345

6. Phosphoserine transaminase, EC 2.6.1.52
   3-Phosphohydroxypyruvate + L-Glutamate → 2-Oxoglutarate + O-Phospho-L-serine  (cytosol)
   Genes: ECD_RS04840

7. Phosphoserine phosphatase (L-serine), EC 3.1.3.3
   H2O + O-Phospho-L-serine → Phosphate + L-Serine  (cytosol)
   Genes: ECD_RS22515

8. Glycine hydroxymethyltransferase, reversible, EC 2.1.2.1
   L-Serine + 5,6,7,8-Tetrahydrofolate ⇌ Glycine + H2O + 5,10-Methylenetetrahydrofolate  (cytosol)
   Genes: ECD_RS12700

9. Glycine C-acetyltransferase, EC 2.3.1.29, 2.3.1.37
   Acetyl-CoA + Glycine ⇌ L-2-Amino-3-oxobutanoate + CoA  (cytosol)
   Genes: ECD_RS18165

10. L-serine deaminase, EC 4.3.1.15, 4.3.1.19, 4.3.1.17
   L-Serine → Ammonium + Pyruvate  (cytosol)
   Genes: ECD_RS15515 or ECD_RS09370 or ECD_RS13780 or ECD_RS18760

11. Phospho-L-serine phosphatase (periplasmic), EC 3.1.3.3
   H2O + O-Phospho-L-serine → Phosphate + L-Serine  (periplasm)
   Genes: ECD_RS20670

12. Sarcosine oxidase, EC 1.5.3.1
   H2O + O2 + Sarcosine → Formaldehyde + Glycine + Hydrogen peroxide  (cytosol)
   Genes: ECD_RS05635

13. L-threonine dehydrogenase, EC 1.1.1.103
   NAD+ + L-Threonine → L-2-Amino-3-oxobutanoate + H+ + NADH  (cytosol)
   Genes: ECD_RS18160

14. D-serine deaminase, EC 4.3.1.18
   D-Serine → Ammonium + Pyruvate  (cytosol)
   Genes: ECD_RS11800

Genes: ECD_RS07960, ECD_RS12700, ECD_RS18165, ECD_RS15565, ECD_RS05635, ECD_RS14345, ECD_RS20670, ECD_RS04840, ECD_RS22515, ECD_RS15515, ECD_RS09370, ECD_RS13780, ECD_RS18760, ECD_RS18160, ECD_RS11800